KISS1R (Homo sapiens): relations recorded in Comparative Toxicogenomics Database
This database curates links between chemicals and genes. Its gene-to-gene pairs are inferred by rule, often only because both genes are linked to the same chemical, so the cited papers may not show a direct effect.

KISS1R has its expression controlled by NOG [PMID 27188386].
KISS1R is affected by 2,3,7,8-tetrachlorodibenzodioxine [PMID 20106945, 21632981]; 5-aza-2'-deoxycytidine [PMID 16367923]; Arsenic [PMID 32525701]; Resveratrol [PMID 23557933]; acrylamide [PMID 32763439]; all-trans-retinoic acid [PMID 21934132]; aristolochic acid A [PMID 33212167]; benzo[a]pyrene [PMID 27901495]; bisphenol A [PMID 26653335, 31715268]; cadmium atom [PMID 24376830]; cobalt dichloride [PMID 22941251]; cyclosporin A [PMID 20106945, 25562108]; dorsomorphin [PMID 27188386]; entinostat [PMID 26272509, 27188386]; hydrogen peroxide [PMID 23410634]; lipopolysaccharide [PMID 35953652]; menadione [PMID 23410634]; mono(2-ethylhexyl) phthalate [PMID 36695872]; panobinostat [PMID 27188386]; sevoflurane [PMID 35953652]; tert-butyl hydroperoxide [PMID 23410634]; thimerosal [PMID 27188386]; trichostatin A [PMID 24935251]; triclosan [PMID 30510588]; valproic acid [PMID 23179753, 24383497, 24935251, 25192806, 25979313, 26272509 and 3 more].